MNXR114818: [CysO sulfur-carrier protein]-L-cysteine carboxypeptidase

Reaction: Sulfur-carrier protein (MNXM10846) + L-cysteine (MNXM738068) = [Sulfur-carrier protein]-Gly-Gly-L-Cys (MNXM164411) + H2O (WATER)
Not balanced or not checked.
Compounds:
- Sulfur-carrier protein (MNXM10846; keggC:C15810), C4H7N2O3*, charge 0, SMILES [*]NCC(=O)NCC(=O)O
- L-cysteine (MNXM738068; chebi:35235), C3H7NO2S, charge 0, SMILES [NH3+][C@@H](CS)C(=O)[O-]
- [Sulfur-carrier protein]-Gly-Gly-L-Cys (MNXM164411; keggC:C21437), C7H12N3O4S*, charge 0, SMILES [*]NCC(=O)NCC(=O)N[C@@H](CS)C(=O)O
- H2O (WATER; mnx:WATER), H2O, charge 0, SMILES [H]O[H]
EC numbers: 3.13.1.6 ([CysO sulfur-carrier protein]-S-L-cysteine hydrolase)

The same reaction in each source database:
- KEGG R11524 ([CysO sulfur-carrier protein]-L-cysteine carboxypeptidase): [Sulfur-carrier protein]-Gly-Gly-L-Cys + H2O <=> L-Cysteine + Sulfur-carrier protein
